Organism: Streptococcus pyogenes serotype M3 (strain ATCC BAA-595 / MGAS315)

Member: Putative dihydroorotate dehydrogenase A (fumarate), gene pyrD (SpyM3_1091), UniProt P0DD66, EC 1.3.98.1
  (S)-dihydroorotate + fumarate = orotate + succinate [RHEA:30059]
  Cofactors: FMN
  Location: Cytoplasm
  Function: Catalyzes the conversion of dihydroorotate to orotate with fumarate as the electron acceptor.

Sub-pathway: (S)-dihydroorotate from bicarbonate
Step 1 of 3: Carbamoyl phosphate synthase small chain, gene carA (SpyM3_0561), UniProt P0DA12, EC 6.3.5.5
  hydrogencarbonate + L-glutamine + 2 ATP + H2O = carbamoyl phosphate + L-glutamate + 2 ADP + phosphate + 2 H(+) [RHEA:18633]
  L-glutamine + H2O = L-glutamate + NH4(+) [RHEA:15889]
  Function: Small subunit of the glutamine-dependent carbamoyl phosphate synthetase (CPSase). CPSase catalyzes the formation of carbamoyl phosphate from the ammonia moiety of glutamine, carbonate, and phosphate donated by ATP, constituting the first step of 2 biosynthetic pathways, one leading to arginine and/or urea and the other to pyrimidine nucleotides. The small subunit (glutamine amidotransferase) binds and cleaves glutamine to supply the large subunit with the substrate ammonia.
  Evidence for the pathway: by sequence model
Step 1 of 3: Carbamoyl phosphate synthase large chain, gene carB (SpyM3_0562), UniProt P0DA14, EC 6.3.4.16, 6.3.5.5
  hydrogencarbonate + L-glutamine + 2 ATP + H2O = carbamoyl phosphate + L-glutamate + 2 ADP + phosphate + 2 H(+) [RHEA:18633]
  hydrogencarbonate + NH4(+) + 2 ATP = carbamoyl phosphate + 2 ADP + phosphate + 2 H(+) [RHEA:18029]
  Cofactors: Mg(2+), Mn(2+)
  Function: Large subunit of the glutamine-dependent carbamoyl phosphate synthetase (CPSase). CPSase catalyzes the formation of carbamoyl phosphate from the ammonia moiety of glutamine, carbonate, and phosphate donated by ATP, constituting the first step of 2 biosynthetic pathways, one leading to arginine and/or urea and the other to pyrimidine nucleotides. The large subunit (synthetase) binds the substrates ammonia (free or transferred from glutamine from the small subunit), hydrogencarbonate and ATP and carries out an ATP-coupled ligase reaction, activating hydrogencarbonate by forming carboxy phosphate which reacts with ammonia to form carbamoyl phosphate.
  Evidence for the pathway: by sequence model
Step 2 of 3: Aspartate carbamoyltransferase catalytic subunit, gene pyrB (SpyM3_0560), UniProt P0DC84, EC 2.1.3.2
  carbamoyl phosphate + L-aspartate = N-carbamoyl-L-aspartate + phosphate + H(+) [RHEA:20013]
  Evidence for the pathway: by sequence model
Step 3 of 3: Dihydroorotase, gene pyrC (SpyM3_0622), UniProt P0DD64, EC 3.5.2.3
  (S)-dihydroorotate + H2O = N-carbamoyl-L-aspartate + H(+) [RHEA:24296]
  Cofactors: Zn(2+)
  Evidence for the pathway: by sequence model

Sub-pathway: UMP from orotate
Step 1 of 2: Orotate phosphoribosyltransferase, gene pyrE (SpyM3_0617), UniProt P0DD68, EC 2.4.2.10
  orotidine 5'-phosphate + diphosphate = orotate + 5-phospho-alpha-D-ribose 1-diphosphate [RHEA:10380]
  Cofactors: Mg(2+)
  Function: Catalyzes the transfer of a ribosyl phosphate group from 5-phosphoribose 1-diphosphate to orotate, leading to the formation of orotidine monophosphate (OMP).
  Evidence for the pathway: by sequence model
Step 2 of 2: Orotidine 5'-phosphate decarboxylase, gene pyrF (SpyM3_0616), UniProt P0DC80, EC 4.1.1.23
  orotidine 5'-phosphate + H(+) = UMP + CO2 [RHEA:11596]
  Evidence for the pathway: by sequence model

Pathway: UMP biosynthesis via de novo pathway (pyrimidine metabolism) in Streptococcus pyogenes serotype M3 (strain ATCC BAA-595 / MGAS315).
